VMP1 (vacuole membrane protein 1)
Signalling relations curated in SPIKE. Organism: Homo sapiens.

Downstream: VMP1 activates (+) BECN1 by physical interaction [Ropolo 2007, PMID 17940279]
Downstream: VMP1 activates (+) the regulation of Autophagosome by Isolation Membrane, acting on Isolation Membrane. knokc-down promotes accumulation of phagophores (IM) and prolonged omegasomes [Tian 2010, PMID 20550938]
Interacts with: Autophagosome [PMID 17940279]